Aminopyralid: biotransformation pathway (enviPath, EAWAG-SOIL)

The route and rate of aerobic degradation of aminopyralid has been determined in four European soils under laboratory conditions in the dark at 20oC (for one soil also at 10oC and 30oC) and 40% moisture holding capacity. Aminopyralid was steadily degraded in soil under aerobic conditions. The only metabolite observed was CO2 indicating that the phenyl ring of aminopyralid is mineralised. No other degradation products were detected. Little or no mineralisation was observed under sterile conditions, demonstrating that the degradation was microbial. After 92 days at 20°C, the CO2 accounted for 24.1-69.3% AR, whilst the unextracted radioactivity was accounted for 10.3-21.6% AR.